Text mining of the figure suggests these Homo sapiens genes: CD19, PDPK1, CD14, LYN, TLR9, MYD88, IRAK4, IRAK1

Caption: Outline of the signaling pathways activated by CpG. CD205 (DEC-205) is the main cell surface receptor for CpG and has a fundatmental role inCpG uptake and delivery to the endosomal TLR9 (, ). In addition to CD205, TLR9 is the primary receptor involved in CpG-signaling pathway induction, along with its co-receptor CD14 (). TLR9 engagement in B cells is followed by the recruitment of the Myddosome complex, composed of MyD88, interleukin-1 receptor-associated kinase (IRAK)-4, and IRAK-1, where phosphorylation of IRAK1 and 4 triggers downstream signaling resulting in the activation of NF-κB signaling pathways and mitogen-activated protein kinases (MAPK) (, ). An alternative TLR-9-dependent pathway that also controls both early B cell activation and proliferation is represented by the phosphorylation of CD19 mediated by MyD88 (through interaction with PYK2/LYN complexes). CD19 can be regarded as one of the main regulators of PI3K activity and inducer of PDPK1 and AKT (at S473) phosphorylation (). Arrows indicate activating phosphorylation; dashed lines indicate outcome of signaling; blue boxes indicate the CpG sensors analyzed; red boxes indicate the molecules involved in CpG signaling transduction analyzed.
Paper: B Lymphocytes as Targets of the Immunomodulatory Properties of Human Amniotic Mesenchymal Stromal Cells. Marta Magatti, et al. Front Immunol. 2020;11:1156. PMC7295987, Figure 4
Pathway figure: Outline of the signaling pathways activated by CpG
